Relations of Homo sapiens ALOX12B in Recon X, through Pathway Commons
The pairs below are inferred automatically from reactions and complexes. Any citations are for those, not for the pair itself.

ALOX12B catalyses a step that follows the step catalysed by ACSL1 [PMID 9618483, 15292367]; ACSL3 [PMID 9618483, 15292367]; ACSL4 [PMID 9618483, 15292367]; SLC27A5 [PMID 9618483, 10479480, 12856180, 15522816].
ALOX12B controls consumption of arachidonate [PMID 9618483].